Protein: AGR2 (anterior gradient 2, protein disulphide isomerase family member)
Species: Homo sapiens
Database: PhosphoSitePlus regulatory sites
Protein type: Oncoprotein; Secreted; Secreted, signal peptide
UniProt: O95994

Modified sites with a known effect (1):
- K89 ubiquitylation: PHSQALKkVFAENKE | domain Thioredoxin_7 | function: protein degradation | process: autophagy, induced; transcription, inhibited | PMID 30647455
